Pathway figure: Cellular mechanisms of Gamma-secretase substrate selection, processing and toxicity
Paper: Cellular mechanisms of γ-secretase substrate selection, processing and toxicity. Barthet Gael, et al. Prog Neurobiol. ;98(2):166-175. PMC3404154, F1

Caption: (A) Extracellular APP is cleaved by β-secretase (BACE) producing soluble N-terminal fragments (sAPPβ) shed to the extracellular space. It is currently believed that the remaining membrane-bound C-terminal fragment (APP-CTFβ) is then cleaved by γ-secretase at several γ sites to produce Aβ peptides with variable c-terminal ends, Aβ 40 and 42 being the most abundant. Cleavage of APP-CTFβ by γ-secretase at the ε site produces AICD released to the cytosol. The temporal relationship of the γ-secretase cleavages however is unclear and available data are also consistent with the suggestion that γ-secretase cleaves only at the ε site of APP-CTFβ releasing AICD (see text). The carboxy terminus of the remaining membrane peptide is then “trimmed” by carboxypeptidases producing Aβ peptides of variable lengths (not shown here). Produced soluble Aβ peptides may then aggregate to form amyloid depositions. (B) Cleavage of APP and other transmembrane proteins by ADAMs near the extracellular face of the plasma membrane, produces a shed ectodomain (N-terminal fragment; NTF) and a membrane bound peptide termed CTF1 (C-Terminal Fragment 1) that is then processed by γ-secretase at the ε site to produce CTF2 peptides (C-terminal Fragment 2) released to the cytosol. CTF2 peptides have been shown to function in cellular signaling (green arrow, see also text). This processing pathway may be stimulated by calcium influx through NMDA receptor and/or by ligand binding to receptors (). Brown arrow indicates an APP-like ε-cleavage that occurs two or three residues inside the membrane while the blue arrow indicates a cadherin-like cleavage that occurs on the membrane/cytoplasm interface (see also text). The red bracket indicates the position of Aβ sequence of APP cleaved in the non-amyloidogenic (α-secretase) processing pathway
